Reaction: NAD+ + H2O + Dodecanal <-> NADH + H+ + Dodecanoate (SABIO-RK)
MetaNetX Reaction: MNXR95735
Rhea Reaction: 44169
MetaCyc Reaction: RXN-16654

Homo sapiens: long-chain-aldehyde dehydrogenase (EC 1.2.1.48). Source: Human liver fatty aldehyde dehydrogenase: microsomal localization, purification, and biochemical characterization (PMID 9133646).
  - Dodecanal + H2O + NAD+ => Dodecanoate + NADH; tissue liver; pH 9.8, 37 °C; Km(Dodecanal) 1.9e-05 M, concentration(NAD+) 0.0015 M, Vmax/Km(Dodecanal) 40 l g^-1 s^-1, concentration(unknown compound) 0.005 mg/ml, Vmax 0.00075 mol s^-1 g^-1
Oryctolagus cuniculus: aldehyde dehydrogenase (NAD+) (EC 1.2.1.3).
  - H2O + Dodecanal + NAD+ => H+ + NADH + Dodecanoate; rate law Michaelis-Menten; pH 9, 25 °C; Km(Dodecanal) 2e-05 M, concentration(Dodecanal) 0 to 0.0005 M, concentration(NAD+) 5e-06 M